# 1-O-acyl-N-(acyl)-sphing-4-enine

SwissLipids class SLM:000501524.
Parent class: 1-O-acylceramide
Formula: C20H35NO4R2
SMILES: CCCCCCCCCCCCC\C=C\[C@@H](O)[C@H](COC([*])=O)NC([*])=O
ChEBI: CHEBI:76222
Lipid structures in the class: 1